Curated chemical-gene interactions, Comparative Toxicogenomics Database
Organism: Homo sapiens

The compound results in decreased expression of protein:
- ABCB1, ABCC1, MVP (PMID 18538471)

The compound results in decreased expression of mRNA:
- ABCB1, MVP (PMID 18538471)

Compound: tripeptide tyroservatide (MeSH C510683)
